Caption: PTP1B regulates cell contractility and spreading. (A) In WT cells, PTP1B cooperate with β3 integrin to activate Src/FAK signaling and repress RhoA-myosin activation (dotted lines and boxes). These events modulate negatively acto-myosin contractility at the cell cortex, facilitating the assembly of a lamellipodium (LP) and peripheral adhesions required for cell spreading. Impairing Src/FAK signaling pathway by dominant negative Src (SrcDN) and FRNK expression, or increasing RhoA function by expression of RhoA L63, induces a KO cell phenotype. In WT cells, phosphorylation of paxillin promotes Rac1 activity. (B) In KO cells, early integrin-dependent Src/FAK activation is impaired (dotted box). RhoA/myosin-dependent contractility is enhanced (↑), and as a consequence, filamin and FilGAP availability likely undermine integrin function and lamellipodium assembly, respectively. This condition facilitates cell contraction. Expression of constitutive active Src (SrcYF), or incubation with blebbistatin, restores peripheral adhesions and the lamellipodium. In KO cells Rac1 activity is not induced efficiently, likely by reduced phosphorylation of paxillin and other adaptors, and by negative regulation imposed by enhanced RhoA/myosin signaling. Expression of constitutively active Rac1 L61 rescues lamellipodium formation. Expression of the phosphomimetic paxillin Y31E/Y118E is not enough for adhesion assembly.
Paper: PTP1B triggers integrin-mediated repression of myosin activity and modulates cell contractility. Ana E. González Wusener, et al. Biol Open. 2016 Jan 15;5(1):32-44. PMC4728310, Fig. 8
Pathway figure: PTP1B regulates cell contractility and spreading
